galactosylacylglycerol O-acyltransferase
Rhea reaction RHEA:17057

Enzyme classification: EC 2.3.1.141, galactosylacylglycerol O-acyltransferase
Equation: a 2-acyl-3-O-(beta-D-galactosyl)-sn-glycerol + a fatty acyl-[ACP] = a 1,2-diacyl-3-O-(beta-D-galactosyl)-sn-glycerol + holo-[ACP]
Left side:
- a 2-acyl-3-O-(beta-D-galactosyl)-sn-glycerol [2-O-acyl-3-O-β-D-galactosyl-sn-glycerol]: CHEBI:18063; formula C10H17O9R, charge 0; SMILES *C(=O)O[C@H](CO)CO[C@@H]1O[C@H](CO)[C@H](O)[C@H](O)[C@H]1O
- a fatty acyl-[ACP]: GENERIC:14125; reactive part O-(S-fatty acylpantetheine-4'-phosphoryl)-L-serine residue (CHEBI:138651)
Right side:
- a 1,2-diacyl-3-O-(beta-D-galactosyl)-sn-glycerol [1,2-diacyl-3-β-D-galactosyl-sn-glycerol]: CHEBI:17615; formula C11H16O10R2, charge 0; SMILES [1*]C(=O)OC[C@H](CO[C@@H]1O[C@H](CO)[C@H](O)[C@H](O)[C@H]1O)OC([2*])=O
- holo-[ACP]: GENERIC:9685; reactive part O-(pantetheine-4'-phosphoryl)-L-serine residue (CHEBI:64479)
Reaction SMILES (left to right): *C(=O)O[C@H](CO)CO[C@@H]1O[C@H](CO)[C@H](O)[C@H](O)[C@H]1O.*N[C@@H](COP(=O)([O-])OCC(C)(C)[C@@H](O)C(=O)NCCC(=O)NCCSC(*)=O)C(*)=O>>[1*]C(=O)OC[C@H](CO[C@@H]1O[C@H](CO)[C@H](O)[C@H](O)[C@H]1O)OC([2*])=O.*N[C@@H](COP(=O)([O-])OCC(C)(C)[C@@H](O)C(=O)NCCC(=O)NCCS)C(*)=O
Status: approved, chemically balanced.
Gene Ontology function: GO:0047175 galactosylacylglycerol O-acyltransferase activity
Cross-references: MetaCyc 2.3.1.141-RXN; KEGG R04473

Literature: PMID:3143419
